Curated model of A. baumannii ATCC 19606 (BioModels MODEL2406250008): Amino sugar and nucleotide sugar metabolism
Organism: Acinetobacter baumannii ATCC 19606 = CIP 70.34 = JCM 6841
20 reactions and 20 genes.

1. UDP-N-acetyl-D-glucosamine 2-epimerase, EC 3.2.1.183
   UDP-N-acetyl-alpha-D-glucosamine + H2O -> N-Acetyl-D-mannosamine + UDP  (cytoplasm)
   Genes: PROKKA_02080

2. UDP-N-acetyl-D-glucosamine 4-epimerase, EC 5.1.3.2, 5.1.3.7
   UDP-N-acetyl-alpha-D-glucosamine <-> UDP-N-acetyl-D-galactosamine  (cytoplasm)
   Genes: PROKKA_02837

3. UDP-N-acetyl-D-glucosamine 2-epimerase, EC 5.1.3.14
   UDP-N-acetyl-alpha-D-glucosamine <-> UDP-N-acetyl-D-mannosamine  (cytoplasm)
   Genes: PROKKA_02080

4. UDP-N-acetyl-alpha-D-mannosamine:NAD+ 6-oxidoreductase, EC 1.1.1.336
   UDP-N-acetyl-D-mannosamine + 2 NAD+ + H2O -> UDP-N-acetyl-D-mannosaminouronate + 2 NADH + 2 H+  (cytoplasm)
   Genes: PROKKA_01054

5. Phosphoenolpyruvate:UDP-N-acetyl-D-glucosamine 1-carboxyvinyl-transferase, EC 2.5.1.7
   UDP-N-acetyl-alpha-D-glucosamine + Phosphoenolpyruvate -> UDP-N-acetyl-3-(1-carboxyvinyl)-D-glucosamine + Orthophosphate  (cytoplasm)
   Genes: PROKKA_00513

6. UDP-N-acetylmuramate:NADP+ oxidoreductase, EC 1.3.1.98
   UDP-N-acetyl-3-(1-carboxyvinyl)-D-glucosamine + NADPH + H+ -> UDP-N-acetylmuramate + NADP+  (cytoplasm)
   Genes: PROKKA_02600

7. alpha-D-Glucose 1-phosphate 1,6-phosphomutase, EC 5.4.2.2, 5.4.2.5
   alpha-D-Glucose 6-phosphate <-> D-Glucose 1-phosphate  (cytoplasm)
   Genes: PROKKA_00114 or PROKKA_01038

8. UTP:alpha-D-glucose-1-phosphate uridylyltransferase, EC 2.7.7.9, 2.7.7.64
   D-Glucose 1-phosphate + UTP -> UDP-glucose + Diphosphate  (cytoplasm)
   Genes: PROKKA_01042

9. UDP-glucose:NAD+ 6-oxidoreductase, EC 1.1.1.22
   UDP-glucose + 2 NAD+ + H2O -> UDP-glucuronate + 2 NADH + 2 H+  (cytoplasm)
   Genes: PROKKA_01041

10. UDP-glucose 4-epimerase, EC 5.1.3.2
   UDP-glucose <-> UDP-alpha-D-galactose  (cytoplasm)
   Genes: PROKKA_01039 or PROKKA_02634 or PROKKA_00985

11. D-mannose 6-phosphate 1,6-phosphomutase, EC 5.4.2.8
   D-Mannose 6-phosphate <-> D-Mannose 1-phosphate  (cytoplasm)
   Genes: PROKKA_00114 or PROKKA_01038

12. GTP:alpha-D-mannose-1-phosphate guanylyltransferase, EC 2.7.7.13
   GTP + D-Mannose 1-phosphate -> Diphosphate + GDP-mannose  (cytoplasm)

13. D-mannose-6-phosphate aldose-ketose-isomerase, EC 5.3.1.8
   D-Mannose 6-phosphate <-> beta-D-Fructose 6-phosphate  (cytoplasm)

14. alpha-D-Glucose 6-phosphate ketol-isomerase, EC 5.3.1.9
   alpha-D-Glucose 6-phosphate <-> beta-D-Fructose 6-phosphate  (cytoplasm)
   Genes: PROKKA_01040

15. beta-D-glucosaminide glucosaminohydrolase, EC 3.2.1.165
   D-Glucosaminide + H2O -> 100 D-Glucosamine  (cytoplasm)
   Genes: PROKKA_00026

16. D-Glucosamine 1-phosphate 1,6-phosphomutase, EC 5.4.2.10
   D-Glucosamine 6-phosphate <-> alpha-D-Glucosamine 1-phosphate  (cytoplasm)
   Genes: PROKKA_01219 or PROKKA_01087

17. N,N'-diacetylchitobiose:phosphate N-acetyl-D-glucosaminyltransferase, EC 2.4.1.280
   Chitobiose + Orthophosphate -> N-Acetyl-D-glucosamine + N-Acetyl-D-glucosamine 1-phosphate  (cytoplasm)
   Genes: PROKKA_00625

18. UDP-N-acetyl-2-amino-2-deoxy-alpha-D-glucuronate:NAD+ 3-oxidoreductase, EC 1.1.1.335
   NAD+ + UDP-N-acetyl-2-amino-2-deoxy-D-glucuronate <-> NADH + H+ + UDP-2-acetamido-2-deoxy-alpha-D-ribo-hex-3-uluronate  (cytoplasm)
   Genes: PROKKA_01053

19. UDP-2-acetamido-3-amino-2,3-dideoxy-alpha-D-glucuronate:2-oxoglutarate aminotransferase, EC 2.6.1.98
   L-Glutamate + UDP-2-acetamido-2-deoxy-alpha-D-ribo-hex-3-uluronate <-> 2-Oxoglutarate + UDP-2-acetamido-3-amino-2,3-dideoxy-alpha-D-glucuronate  (cytoplasm)
   Genes: PROKKA_01051

20. acetyl-CoA:UDP-2-acetamido-3-amino-2,3-dideoxy-alpha-D-glucuronate 3-N-acetyltransferase, EC 2.3.1.201
   Acetyl-CoA + UDP-2-acetamido-3-amino-2,3-dideoxy-alpha-D-glucuronate <-> CoA + UDP-2,3-diacetamido-2,3-dideoxy-alpha-D-glucuronate  (cytoplasm)
   Genes: PROKKA_01052